Organism: Idiomarina loihiensis (strain ATCC BAA-735 / DSM 15497 / L2-TR)

Sub-pathway: GMP from guanine
Step 1 of 1: Xanthine-guanine phosphoribosyltransferase, gene gpt (IL0887), UniProt Q5QW45, EC 2.4.2.-, 2.4.2.22
  guanine + 5-phospho-alpha-D-ribose 1-diphosphate => GMP + diphosphate [RHEA:25424]
  xanthine + 5-phospho-alpha-D-ribose 1-diphosphate => XMP + diphosphate [RHEA:10800]
  hypoxanthine + 5-phospho-alpha-D-ribose 1-diphosphate => IMP + diphosphate [RHEA:17973]
  Cofactors: Mg(2+)
  Location: Cell inner membrane; Peripheral membrane protein
  Evidence for the pathway: by sequence model

Pathway: GMP biosynthesis via salvage pathway (purine metabolism) in Idiomarina loihiensis (strain ATCC BAA-735 / DSM 15497 / L2-TR).
